beta/10-epi-gamma/alpha-eudesmol synthase
KEGG ortholog K22055
Symbol: ZSS2
EC: 4.2.3.68, 4.2.3.84, 4.2.3.85

Functional classification
  KEGG Orthology (KO) > Not Included in Pathway or Brite > Unclassified: metabolism > Enzymes with EC numbers
  Enzymes > 4. Lyases > 4.2  Carbon-oxygen lyases > 4.2.3  Acting on phosphates > 4.2.3.68  beta-eudesmol synthase
  Enzymes > 4. Lyases > 4.2  Carbon-oxygen lyases > 4.2.3  Acting on phosphates > 4.2.3.84  10-epi-gamma-eudesmol synthase
  Enzymes > 4. Lyases > 4.2  Carbon-oxygen lyases > 4.2.3  Acting on phosphates > 4.2.3.85  alpha-eudesmol synthase

References
  Yu F et al. Isolation and functional characterization of a beta-eudesmol synthase, a new sesquiterpene synthase from Zingiber zerumbet Smith. FEBS Lett 582:565-72 (2008) PMID:18242187
